Curated chemical-gene interactions, Comparative Toxicogenomics Database
Organism: Mus musculus

The compound results in decreased expression of mRNA:
- Abca8a, Abcb4, Abcc6, Abcd3, Abcg5, Abcg8, Abhd14b, Abhd15, Abtb1, Acaa1b, Acaa2, Acads, Acadvl, Acat1, Acbd5, Acot1, Acox1, Actn3, Acvr2b, Acy1, Adap2, Adck5, Adcy6, Adcy9, Adipor2, Adra1b, Agfg2, Agpat2, Agxt, Ak3, Ak4, Akap1, Akap9, Akt2, Alcam, Aldh2, Ambra1, Amdhd1, Ang, Ankhd1, Ankrd17, Anxa6, Aox3, Apbb2, Apoa5, Apol7a, Apol7c, Aqp1, Arrb1, Arrdc2, Arrdc3, Arsa, Asb7, Ascc1, Asgr2, Ash1l, Aspdh, Aspg, Asxl1, Atg2a, Atg5, Atm, Atp11c, Atp6v0b, Atrx, Atxn1, Atxn2, Bace1, Bbox1, Bbx, Bcas3, Bcl2l1, Bcl2l13, Bcl9l, Bclaf1, Bco2, Bdh1, Bhmt2, Bik, Bloc1s1, Bmf, Bmp1, Bnip3, Bok, Bpnt2, Braf, Brd3, Bri3, Btg1, C4b, Calcoco1, Cald1, Camk1, Camk2n1, Camkk2, Camsap3, Ca3, Ca5a, Ca8, Card10, Carhsp1, Casp6, Casp9, Cat, Cbs, Ccdc12, Ccn1, Ccnl2, Cd59a, Cdadc1, Cdc14b, Cdc37l1, Cdk10, Cdk2, Ceacam1, Cebpa, Cela1, Celf1, Cenpb, Arap1, Cep41, Ces1e, Cfh, Chd2, Chd4, Chd7, Foxn3, Chka, Chkb, Cirbp, Cisd1, Ciz1, Clcn2, Clcn4, Cldn12, Clmn, Clpx, Cmah, Cmtm8, Cnot3, Cnot8, Cnp, Cobll1, Cog4, Col18a1, Colec11, Cox5a, Cpeb2, Cpeb4 (PMID 21278054)
- Cpn1, Cpox, Cpsf4l, Cpt1a, Crebbp, Crot, Cry2, Cryl1, Cryz, Csad, Csnk2a2, Cspg5, Ctdsp2, Ctse, Cxxc5, Cyp2j5, Cyp2u1, Cyp4a10, Cyp4f14, Daam1, Dbt, Dcaf12l1, Dcaf8, Dct, Dcxr, Ddah1, Ddrgk1, Ddx3y, Ddx6, Decr1, Deptor, Dexi, Dgat2, Dgkz, Dhdh, Dhrs1, Dhtkd1, Dlc1, Dnajc19, Dnase1l3, Dpp4, Dpy19l1, Dpyd, Dsg2, Dsp, Dut, Dynll2, Dynlt3, Dyrk2, Eci2, Efnb1, Egln3, Egr1, Ehd3, Ehmt1, Ei24, Eif1, Eif4h, Elk4, Elovl5, Eml3, Enho, Enpp3, Ensa, Eny2, Ep400, Epha1, Epn1, Eps8l2, Erf, Esf1, Etnppl, Evi5, Exosc7, Extl1, F5, Fabp2, Fah, Fahd1, Fam168a, Fam171b, Fam76a, Fbp1, Fbxl20, Fbxo31, Fbxw7, Fgfr3, Fhip2a, Fkbp15, Fn1, Fnip2, Foxo3, Foxo4, Foxp1, Foxq1, Fpgs, Ftcd, Fus, Gab1, Galk1, Galt, Gapvd1, Gcdh, Gda, Gdi2, Ggact, Ggnbp2, Ghr, Glt28d2, Gna13, Gns, Gpatch8, Gpr155, Gpt2, Grb14, Grb2, Grcc10, Grpel2, Gstt2, Gtf2i, Gtf3c2, Gys2, H2-Aa, H2-Ab1, H2az2, H2-D1, H6pd, Haao, Hadhb, Haghl, Hal, Hamp2, Haus4, Hba-a1, Hdac5, Hddc3, Heca, Hectd1, Hectd2, Helz, Hes1, Hgfac, Hlf, Hmgb1, Hmgcs2, Hnmt, Hnrnpa1, Hnrnpdl, Hnrnpk, Hnrnpu (PMID 21278054)
- Hnrnpul1, Hps4, Hsd17b10, Hsd3b3, Htra1, Hykk, Id1, Id2, Id3, Ier2, Igf1, Igfals, Igfbp3, Igfbp5, Iigp1, Il11ra1, Il17rc, Il4ra, Inhbe, Inpp5b, Inpp5k, Ip6k1, Irf2bp2, Isoc1, Itgb5, Itih1, Junb, Kdm6b, Khnyn, Kif1b, Klb, Klf10, Klf9, Klhdc7a, Klhl13, Klhl2, Klhl24, Klkb1, Kmt2e, Kng1, Ldha, Lgals4, Lhpp, Lias, Limd2, Lipc, Lonp2, Lrp1, Lsm12, Luc7l2, Luc7l3, Lypla2, Macrod1, Macroh2a1, Madd, Maf, Maf1, Mafg, Magi1, Maml1, Map2k7, Map3k12, Map3k4, Marchf2, Marchf7, Masp1, Mast3, Mat1a, Mcc, Mccc2, Mcl1, Mcm10, Mcu, Med16, Mef2a, Mertk, Mfhas1, Mgat1, Mgll, Midn, Mief2, Mier1, Mindy2, Mkln1, Mmd, Mme, Mmp14, Mmp15, Mmut, Msh3, Mtarc1, Mtdh, Mtss1, Mtx3, Mul1, Myg1, Mylk, Myo1b, Myo1e, Mysm1, Nab2, Nacc2, Nat8f1, Nat8f2, Nbeal1, Ncor2, Ndrg2, Ndst1, Ndufb9, Ndufv1, Nectin2, Nectin3, Nek4, Nek7, Neu1, Nfib, Nfix, Nfkbia, Nfyb, Ngef, Ngfr, Nherf2, Nipbl, Nipsnap1, Nisch, Nit2, Nlk, Nnt, Nop53, Notch1, Nr1d1, Nr1i3, Nr2f2, Nras, Nrbp2, Nrp1, Nsmf, Nuak2, Nudt1, Nudt7, Numa1, Nxt2, Oat, Oaz2, Ocln, Olfml1, Onecut2, Optn, Orc4, Osgin1 (PMID 21278054)
- Pabpn1, Paics, Pan3, Pank1, Pank3, Paqr9, Parn, Pax6, Pbld1, Pbld2, Pbrm1, Pbx2, Pbxip1, Pcbp2, Pcbp4, Pcmtd1, Pcmtd2, Pcnp, Pcsk5, Pcx, Pde2a, Pde7b, Pdk1, Pdp2, Pdpr, Pdxk, Peli1, Peli2, Pex11a, Pex26, Pex5, Pex6, Pfkl, Pgap1, Pgghg, Pglyrp2, Phf21a, Phkg2, Pias4, Pigr, Pik3c3, Pik3r1, Pim1, Pip5k1a, Pip5k1b, Pkdcc, Pkn1, Pla1a, Plaat3, Plec, Plekhf1, Plin2, Plpp3, Pltp, Plxna2, Plxnb1, Pm20d1, Pml, Pnpla2, Pnpla7, Polg2, Polr3f, Pon2, Ppara, Ppargc1a, Ppargc1b, Pphln1, Ppm1a, Ppm1b, Ppm1k, Ppm1m, Ppp1r12a, Ppp1r14a, Ppp1r3c, Ppp6r3, Pptc7, Prickle1, Prkce, Prkd3, Prlr, Proc, Prodh2, Prox1, Proz, Prrc2b, Prrc2c, Ptgr2, Pth1r, Ptk2b, Ptprd, Ptprf, Ptprj, Pum2, Pura, Pvalb, Pwwp3a, Qki, Qprt, Rab14, Rab17, Rab3gap1, Rab43, Ralgapa2, Ranbp10, Rangap1, Raph1, Rassf4, Rbl2, Rbm39, Rbms1, Rbms3, Rbpms, Rcl1, Rdh9, Rdm1, Rell1, Reln, Retreg1, Retreg2, Retreg3, Retsat, Rfc5, Rgs12, Rgs16, Rhobtb1, Rhot2, Rhpn2, Ripor1, Rmnd5a, Rnf103, Rnf167, Rnf169, Rnf170, Rnf186, Rnf43, Rnf6, Rps6ka1, Rrbp1, Rtn4, Rtn4rl1, Rufy3, Rundc3a, Sap18, Sash1, Sbno1, Sbno2, Scamp1, Scarb1, Scd1, Scly (PMID 21278054)
- Sdc4, Sdr42e1, Sds, Sdsl, Sec14l4, Exoc6, Sema4a, Sephs2, Septin4, Serhl, Serinc2, Serpina11, Serpina1a, Serpina4-ps1, Sf3b2, Sfpq, Sft2d1, Sfxn2, Sgk2, Sh3bp5, Sik3, Sin3a, Sirt3, Sirt7, Slc12a7, Slc20a2, Slc22a7, Slc25a20, Slc25a22, Slc25a26, Slc25a34, Slc25a47, Slc2a2, Slc38a3, Slc39a4, Slc45a3, Slc49a4, Slc66a2, Slc7a2, Slc8b1, Slk, Smad1, Smad6, Smad7, Smarcd2, Smc5, Smoc1, Snhg8, Sntg2, Snx17, Socs3, Son, Sorbs1, Sord, Xdh, Sox5, Sp1, Spag5, Spata13, Spata2l, Sphk2, Spred1, Spry4, Sptbn2, Sqor, Srebf1, Srpk2, Srrm2, Ssbp3, Ssrp1, St3gal3, St3gal5, St6galnac6, Stard4, Stard5, Stard7, Stat3, Stimate, Stx4a, Styx, Sucnr1, Suds3, Sun2, Suox, Susd4, Synj2bp, Tab2, Tacc1, Taf15, Taok3, Tbc1d17, Tbc1d2b, Tbx3, Tcea3, Tcf20, Tcf21, Tcf25, Tcp11l2, Tdo2, Tef, Tfap4, Thoc2, Thoc3, Thrap3, Timm44, Tk2, Tle1, Tlk2, Tmem127, Tmem141, Tmem50a, Tmem63a, Tmprss6, Tnks2, Tnrc6a, Tnrc6b, Tns1, Tns2, Tollip, Tomm40, Trafd1, Trf, Trim25, Tsc1, Tsc22d1, Tsen34, Tspan33, Tspyl1, Tstd1, Ttc3, Ttc39c, Ttn, Ttyh2, Tut7, Txnip, Tymp, Ube2i, Ubn1, Ubr2, Ulk1, Uox, Upf3b, Uri1, Uroc1, Usf2, Usp6nl, Vamp2, Wac, Washc1, Wdr81, Wdr91 (PMID 21278054)
- Wdtc1, Wfdc2, Wipi2, Ypel3, Zbtb16, Zbtb20, Zbtb4, Zbtb44, Zbtb48, Zc3h11a, Zcchc24, Zdhhc9, Zeb1, Zfand6, Zfhx3, Zfhx4, Zfp148, Zfp207, Zfp219, Zfp292, Zfp318, Zfp362, Zfp395, Zfp422-ps, Zfp467, Zfp707, Zfp740, Zfp871, Zfp97, Zftraf1, Zfyve21, Zhx3, Zmym5 (PMID 21278054)
- Aass, Acsl1, Ahctf1, Ahsg, Akap13, Als2, Arl5a, Atf5, Atxn7l3b, Bid, C2cd2, Cars1, Cebpz, Cggbp1, Cyp2c68, Ddx46, Dmgdh, Dnai1, Eif4g2, Ephx2, Etfa, Fgf1, Gls2, Glud1, H2bc21, Hao1, Il1rap, Impdh2, Itih2, Lonrf3, Lrat, Lrrc3, Mug1, Mup10, Naprt, Nat8, Nbr1, Obp2a, Pipox, Plin5, Rgn, Scap, Serpina9, Slc25a15, Smarca4, Vtn, Xiap (PMID 22334560)
- Actb, Add1, Adh4, C9, Capn7, Crk, Cxcl12, Eif4ebp2, Gcsh, Glul, Got1, H1f0, Hsd3b2, Itih3, Kat2b, Kif5b, Kmo, Mrpl19, Nfia, Nktr, Nr3c1, Pck1, Ppp3ca, Prkar1a, Rock1, Slc17a2, Stat5b (PMID 19363144)
- Mir135b, MIR197, Mir205, Mir211, Mir291a, Mir302c, Mir363, Mir380, Mir509, Mir677, Mir687, Mir688, Mir712, Mir758, Mir761, Mir875 (PMID 20175128)
- Cyp2c40, Cyp2d26, Fabp5, Pbx1, Slc13a2 (PMID 16730040)

The compound results in increased expression of mRNA:
- Abcc3, Abcc4, Abce1, Abhd5, Acbd3, Acer3, Ackr3, Acox2, Acp2, Actc1, Actr3, Acvr1, Adam17, Adpgk, Afg2a, Agap1, Agl, Agpat5, Ahr, Aimp2, Akirin1, Akr1b7, Akr1d1, Alas1, Aldh1a1, Aldoa, Alg12, Alg2, Ammecr1l, Amy1, Anapc10, Ankib1, Ap1g1, Apex1, Apobec1, Apof, Aprt, Arf4, Arfgap3, Arg2, Arhgap12, Arl1, Arl8b, Armc9, Armcx3, Arpp19, Arr3, Asns, Asph, Aspm, Atad1, Atf3, Atf6, Atmin, Atp2a2, Atp2b2, Atp6v0e, Atp6v1a, Atpaf1, Atr, Atxn7l1, Aurka, Bhlha15, Birc5, Bloc1s6, Bpnt1, Brix1, Btc, Btf3, Btg3, C1galt1, C1qbp, Cacybp, Calr3, Camk2b, Canx, Capn2, Capza1, Casp14, Catsperd, Cbr1, Cbr3, Ccdc122, Ccdc127, Ccdc47, Ccdc86, Ccl9, Ccn4, Ccna2, Ccnb2, Ccr3, Cct2, Cct3, Cct4, Cct6a, Cd14, Cd44, Cd53, Cd8b1, Cdc20, Cdca7l, Cdk1, Cdk2ap1, Cdr2, Cep170, Cep192, Cers6, Ces2a, Chd1l, Chek1, Chic1, Chordc1, Cimip2a, Cks1b, Clcf1, Clcn3, Clic4, Clint1, Clptm1l, Cltb, Cnmd, Cobl, Copb1, Coq10b, Cpe, Cplx1, Cpsf6, Creb3l2, Creg1, Creld2, Csf2rb, Csnk1e, Cstb, Ctps1, Cxadr, Cxcl10, Cyb5a, Cyb5r1, Cyp26a1, Cyp2c29, Cyp2c50, Cyp2c54, Cyp2r1, Cyp7a1, Ddit3, Ddit4, Ddx1, Ddx21, Dennd4c, Desi2 (PMID 21278054)
- Dhx15, Dido1, Dnaja1, Dnaja4, Dnajb11, Dnajc15, Dnajc2, Dnajc21, Dop1b, Dph3, Dtx4, Dusp3, Dynll1, Eaf1, Ebna1bp2, Echdc1, Ect2, Edem1, Edem3, Eef1akmt1, Eef1e1, Eif2ak3, Eif3c, Eif3j1, Ell3, Elovl1, Elovl6, Emc4, Entpd5, Entpd7, Ephx1, Ern1, Ero1a, Ero1b, Exosc1, Exosc8, Fam107b, Fam114a1, Timcc, Fam171a1, Fam98a, Fas, Fbxo30, Fez2, Ficd, Fkbp11, Fmnl2, Fmo5, Fndc3b, Foxm1, Foxn2, Fpgt, Fundc1, G3bp2, Gadd45b, Gas5, Gbe1, Gca, Gfpt1, Gga3, Gigyf2, Gjb2, Gla, Glg1, Gmds, Gmnn, Gmppa, Gmppb, Gnat2, Gnb1, Golga5, Golim4, Golm2, Golt1b, Gosr2, Greb1, Gspt1, Gsr, Gsta3, Gstm1, Gstm3, Gstm4, Gstt3, Gtf2e1, H1f2, H4c9, Hacd1, Hacd2, Hfe, Hikeshi, Hmgn1, Hmmr, Hprt1, Hsp90aa1, Hspa1a, Hspa1b, Hspa4l, Hspa5, Hspb1, Hspe1, Hsph1, Icam1, Ifi202b, Ifi27l2a, Ifi27l2b, Ifi44, Ifi47, Ifit1, Ifit3, Ifna12, Ifrd1, Igf2, Impact, Inpp5j, Ints5, Ipo4, Irf9, Irgm1, Irs1, Itfg1, Jagn1, Jak1, Kat2a, Kcnk1, Kctd9, Kdelr2, Kif16b, Klf3, Klhdc10, Klhdc2, Klra3, Kpna4, Krt4, Krt8, Krtcap2, Kti12, Lasp1, Lcn2, Ldhd, Lect2, Lgals7, Lig4, Lman1, Lonrf1, Lratd1, Lrrc58, Lrrc59, Lrrc8a, Ly6a, Lysmd2 (PMID 21278054)
- Lysmd3, Macrod2, Mad2l1, Magoh, Mal2, Map2k1, Mapk6, Mbnl2, Mcm5, Mcm6, Med21, Meig1, Mela, Mesd, Mettl9, Mfsd11, Slc72a1, Mfsd8, Mgst1, Mis12, Mki67, Mlec, Mllt11, Morc3, Morf4l2, Mpeg1, Pfn2, Mpl, Mpp1, Mpp7, Mrap, Mrpl15, Mrpl50, Mrpl57, Mrrf, Msmo1, Mtmr11, Mttp, Myc, Myh9, Myom3, Naa20, Naa25, Nabp1, Nadk, Naif1, Nat8f5, Nck1, Nckap1, Ncoa4, Ndrg1, Nebl, Nedd9, Nek6, Nme6, Nmt1, Nmt2, Noct, Nol8, Nqo1, Nrbf2, Nsl1, Nudt19, Nup153, Nup205, Nup35, Nus1, Odc1, Orm2, Orm3, Ost4, Ostc, P2rx4, P3h1, P4ha1, P4ha2, Pacc1, Palld, Papss2, Patl1, Pawr, Pax6os1, Pcna, Pde12, Pdia4, Pdia5, Pdia6, Pdlim1, Pdxdc1, Pepd, Pex12, Pex13, Pfkfb3, Pgap2, Pgm1, Pi4k2b, Picalm, Piga, Pik3ap1, Pik3r6, Pip4p2, Plaa, Plbd1, Pld1, Plekhh1, Plk2, Plpp5, Plscr1, Pnliprp1, Pno1, Pnpt1, Pole4, Poli, Polr1h, Pon3, Ppid, Ppp1r42, Prdx3, Preb, Prelid2, Prg4, Prom1, Prss8, Prune1, Psat1, Psip1, Psma6, Psmd14, Psmd6, Ptpmt1, Pvr, Rab5a, Rabif, Rack1, Rad51, Rapgef2, Rapgef4, Rarb, Rarres1, Rasgef1b, Rassf1, Rcan1, Rec8, Rexo2, Rfxap, Rhbdd1, Rheb, Rigi, Rlf, Rnf115, Rpl10 (PMID 21278054)
- Rpl12, Rpl22l1, Rpl32, Rpl4, Rpl7, Rps27l, Rps6, Rps7, Rrm2, Rrs1, Rsad2, S100a10, Saa3, Sar1a, Sar1b, Saraf, Sbk1, Sbsn, Scfd1, Sec11a, Sec22b, Sec23b, Sec24d, Sec61a1, Sec61b, Selenoi, Serp1, Serpina6, Serpine2, Sfmbt1, Sgpl1, Sh3yl1, Slc10a2, Slc1a4, Slc20a1, Slc22a5, Slc23a1, Slc23a2, Slc25a37, Slc25a51, Slc30a5, Slc30a6, Slc34a2, Slc35a5, Slc35b1, Slc35d1, Slc35g1, Slc38a2, Slc39a11, Slc39a6, Slc5a9, Smarcd1, Smpd3, Sms, Smyd1, Snrpd1, Snu13, Snx10, Snx5, Snx7, Sox4, Spcs2, Spcs3, Spast, Sqle, Srm, Srp54a, Srp68, Srp9, Srpra, Srprb, Srr, Srsf10, Srsf7, Srxn1, Ssr1, Ssr4, St14, Stam, Stbd1, Steap4, Stim2, Stk17b, Stmn1, Strap, Stt3b, Sult1a1, Sult1c1, Sult1d1, Sult1e1, Syvn1, Tagln2, Tbc1d19, Tbc1d7, Tbk1, Tbl2, Tbpl1, Tfg, Tfrc, Tgfbr2, Tgm2, Thap2, Them4, Thnsl2, Thrsp, Thyn1, Timm10, Timm8a1, Tjp2, Tlr2, Tmc1, Tmcc1, Tmed3, Tmed7, Tmem125, Tmem129, Tmem167, Tmem184b, Tmem209, Tmem33, Tmem39a, Tmem41b, Tmem43, Tmem62, Tmprss2, Tmx1, Tnfaip3, Tnfrsf19, Tomm20, Top2a, Tor1b, Tpst1, Tra2b, Traf3, Tram1, Trappc8, Trim24, Trim27, Trim6, Tsen15, Tsr1, Ttc39a, Ttc39b, Ttc7b, Tubb2a, Tubb4b, Tubb5, Txn1, Txnl1, Uap1 (PMID 21278054)
- Uba3, Uba5, Ubb, Ube2c, Ube2e1, Ube2f, Ube2j1, Ubfd1, Ubxn8, Ufm1, Ufsp2, Ugdh, Ugt2b1, Ugt2b34, Ugt2b35, Unc119b, Uso1, Usp14, Usp16, Usp18, Utp18, Utp4, Uxt, Vkorc1l1, Vma21, Vmp1, Vps37c, Wdr18, Xpo1, Yars2, Ybx3, Yipf5, Ythdf2, Ywhag, Zbtb21, Zc3h14, Zfand2a, Zfp445, Zfp706, Zfp9, Zfp931, Zfp971, Zmat5, Zrsr2-ps1 (PMID 21278054)
- Abhd4, Adam11, Adss1, Anxa7, Asah1, Atg16l2, Capns1, Cd36, Cdc34, Cds2, Ces2g, Crp, Ctsd, Ctsl, Ctso, Cyp2b9, Cyp2d9, Ddost, Dpagt1, F10, Gch1, Glrx, Glrx5, Gpx4, Grn, Gstt1, Higd1c, Ifnar2, Ikbke, Itm2c, Maea, Magt1, Mrpl54, Mt2, Nagk, Nsfl1c, Oasl1, Pla2g12a, Pla2g6, Por, Ppp1cc, Prpf19, Psap, Psma5, Psmd12, Rcn2, Rras, Selenos, Serpinb6b, Siae, Sirpa, Slc10a1, Slc13a3, Slc16a12, Slc48a1, Srd5a1, Stt3a, Tgfa, Tm9sf4, Tmbim4, Tmed10, Tmem109, Tmem176a, Tmem176b, Tmt1a, Tmx2, Txndc17, Ugt1a6a, Ugt1a9, Vps29, Vti1b (PMID 22334560)
- Bag3, C6, Dnajb1, Dnajb4, Dnajb9, Dnajc3, Eif4e, Esd, Fkbp1a, Fst, H2ax, Hspa13, Hspa8, Itpr1, Kpna2, Kpnb1, Pgd, Psen1, Psmd11, Ptp4a1, Ran, Rbbp8, Rnps1, Rpl13a, Sdc1, Sfpq, Sgk1, Ssr3, Stag1, Tmpo, Ubd, Ubqln2, Ywhah (PMID 19363144)
- Aldh1a7, CES2, Cyp1a2, Cyp24a1, Cyp2c37, Cyp2c55, Cyp51, Gsta2, Gstm2, Mark2, Pcdhgc3, S100a8, Slco1a4 (PMID 16730040)
- Cyp2b10, Cyp3a11 (PMID 15603923)
- Cyp2c65 (PMID 19010342)
- Dhcr7 (PMID 17178688)
- Nr1i3 (PMID 24675475)

The compound results in increased metabolism of protein:
- Ahcy, Aldh2, Arg1, Ca3, Eno1, Haao, Inmt, Pah, Prdx4, Prdx6, Sdha, Selenbp1, Spr, Uqcrc1 (PMID 19714882)

The compound results in increased phosphorylation of protein:
- Mapk1, Mapk3 (PMID 22361350)

The compound results in increased activity of protein:
- Nfe2l2 (PMID 30114225)
- Nr1i3 (PMID 30203046)

The compound results in increased expression of protein:
- Mki67 (PMID 22334560)

The compound results in decreased activity of protein:
- Stat5b (PMID 30114225)

Interactions in context:
- [the compound affects the susceptibility to Dietary Fats] which affects the expression of AKR1B7 mRNA (PMID 39718591)
- NR1H3 gene mutant form inhibits the reaction [the compound results in increased expression of CYP2B10 mRNA] (PMID 25949234)
- NR1I2 protein affects the reaction [the compound results in increased expression of CYP2B10 mRNA] (PMID 39718591)
- [the compound affects the susceptibility to Dietary Fats] which affects the expression of CYP2B10 mRNA (PMID 39718591)
- [the compound affects the susceptibility to Dietary Fats] which affects the expression of CYP2B13 mRNA (PMID 39718591)
- NR1I2 protein affects the reaction [the compound results in increased expression of CYP3A11 mRNA] (PMID 39718591)
- [the compound affects the susceptibility to Dietary Fats] which affects the expression of CYP3A11 mRNA (PMID 39718591)
- [the compound affects the susceptibility to Dietary Fats] which affects the expression of ESM1 mRNA (PMID 39718591)
- [the compound affects the susceptibility to Dietary Fats] which affects the expression of GPNMB mRNA (PMID 39718591)
- [the compound affects the susceptibility to Dietary Fats] which affects the activity of GPT protein (PMID 39718591)
- [the compound affects the susceptibility to Dietary Fats] which affects the expression of GSTA1 mRNA (PMID 39718591)
- [the compound affects the susceptibility to Dietary Fats] which affects the expression of GSTA13 mRNA (PMID 39718591)
- NR1H3 gene mutant form promotes the reaction [the compound results in increased expression of GSTM3 mRNA] (PMID 25949234)
- NR1I2 protein affects the reaction [the compound results in increased expression of GSTM3 mRNA] (PMID 39718591)
- [the compound affects the susceptibility to Dietary Fats] which affects the expression of JAZF1 mRNA (PMID 39718591)
- [the compound affects the susceptibility to Dietary Fats] which affects the expression of LRTM2 mRNA (PMID 39718591)
- [the compound affects the susceptibility to Dietary Fats] which affects the expression of LY6D mRNA (PMID 39718591)
- [the compound affects the susceptibility to Dietary Fats] which affects the expression of MMP12 mRNA (PMID 39718591)
- [the compound affects the susceptibility to Dietary Fats] which affects the expression of MUP15 mRNA (PMID 39718591)
- [the compound affects the susceptibility to Dietary Fats] which affects the expression of MUP17 mRNA (PMID 39718591)
- [the compound affects the susceptibility to Dietary Fats] which affects the expression of NEBL mRNA (PMID 39718591)
- the compound binds to and results in increased activity of NR1I2 protein (PMID 21115097, 33049310)
- [the compound affects the susceptibility to Dietary Fats] which affects the expression of PLS1 mRNA (PMID 39718591)
- the compound binds to and results in increased activity of PPARG protein (PMID 33049310)
- [the compound affects the susceptibility to Dietary Fats] which affects the expression of SERPINB1A mRNA (PMID 39718591)
- [the compound affects the susceptibility to Dietary Fats] which affects the expression of SULT1E1 mRNA (PMID 39718591)
- [the compound affects the susceptibility to Dietary Fats] which affects the expression of SULT2A7 mRNA (PMID 39718591)
- [the compound affects the susceptibility to Dietary Fats] which affects the expression of TTC39A mRNA (PMID 39718591)
- [the compound affects the susceptibility to Dietary Fats] which affects the expression of TTC39AOS1 mRNA (PMID 39718591)
- [the compound affects the susceptibility to Dietary Fats] which affects the expression of TUBA8 mRNA (PMID 39718591)
- [the compound affects the susceptibility to Dietary Fats] which affects the expression of UGT1A9 mRNA (PMID 39718591)

Effects on cell and tissue processes:
- the compound results in decreased cardiac muscle cell differentiation, in Embryonic Stem Cells, Cells, Cultured (PMID 29337257)
- [the compound affects the susceptibility to Dietary Fats] which affects cholesterol metabolic process, in Plasma (PMID 39718591)
- [[the compound affects the susceptibility to Dietary Fats] which affects cholesterol metabolic process] which affects the abundance of Cholesterol, in Plasma (PMID 39718591)
- [the compound affects the susceptibility to Dietary Fats] which affects collagen fibril organization, in Liver (PMID 39718591)
- the compound affects feeding behavior (PMID 39718591)
- [the compound affects the susceptibility to Dietary Fats] which affects glycogen metabolic process, in Liver (PMID 39718591)
- [[the compound affects the susceptibility to Dietary Fats] which affects glycogen metabolic process] which affects the abundance of Glycogen, in Liver (PMID 39718591)
- [the compound affects the susceptibility to Dietary Fats] which affects L-alanine:2-oxoglutarate aminotransferase activity, in Plasma (PMID 39718591)
- [[the compound affects the susceptibility to Dietary Fats] which affects L-alanine:2-oxoglutarate aminotransferase activity] which affects the activity of GPT protein, in Plasma (PMID 39718591)
- [the compound affects the susceptibility to Dietary Fats] which affects lipid droplet formation, in Liver (PMID 39718591)
- [the compound affects the susceptibility to Dietary Fats] which affects triglyceride metabolic process, in Plasma (PMID 39718591)
- [the compound affects the susceptibility to Dietary Fats] which affects triglyceride metabolic process, in Liver (PMID 39718591)
- [[the compound affects the susceptibility to Dietary Fats] which affects triglyceride metabolic process] which affects the abundance of Triglycerides, in Plasma (PMID 39718591)
- [[the compound affects the susceptibility to Dietary Fats] which affects triglyceride metabolic process] which affects the abundance of Triglycerides, in Liver (PMID 39718591)
- [the compound affects the susceptibility to Dietary Fats] which affects white fat cell proliferation, in Gonads, Adipose Tissue, White (PMID 39718591)

Compound: propiconazole (MeSH C045950)
